Organism: Arabidopsis thaliana

Ligands in cell-cell communication lists:
1. CYSB: listed by PlantPhoneDB; from STRING; from BIOGRID

Receptor: AtCaN2